Reaction: 4-(hydroxylamino)-N,N-dimethylaniline (MNXM2616) + hexan-2-one (MNXM35398) = N,N-dimethyl-4-nitrosoaniline (MNXM2697) + hexan-2-ol (MNXM99311)
Mass and charge balanced.
Compounds:
- 4-(hydroxylamino)-N,N-dimethylaniline (MNXM2616; chebi:59991), C8H12N2O, charge 0, SMILES CN(C)C1=CC=C(NO)C=C1
- hexan-2-one (MNXM35398; chebi:89206), C6H12O, charge 0, SMILES CCCCC(C)=O
- N,N-dimethyl-4-nitrosoaniline (MNXM2697; chebi:59990), C8H10N2O, charge 0, SMILES CN(C)C1=CC=C(N=O)C=C1
- hexan-2-ol (MNXM99311; chebi:88370), C6H14O, charge 0, SMILES CCCCC(C)O

The same reaction in each source database:
- SABIO-RK: 2-Hexanol + N,N-Dimethyl-4-nitrosoaniline = 2-Hexanone + 4-(Hydroxylamino)-N,N-dimethylaniline

Names: alcohol dehydrogenase (nicotinoprotein)
EC numbers: 1.1.99.36 (alcohol dehydrogenase (nicotinoprotein))
Source identifiers: SABIO-RK 14263
MetaNetX MNXR172153
